Relations of Homo sapiens ATP5MC3 in HumanCyc, through Pathway Commons
These relations were computed from reaction records, so a cited paper may support only one of the underlying steps.

ATP5MC3 catalyses a step that follows the step catalysed by AK1 [PMID 12110673]; AK2 [PMID 195572, 8843353, 9434148, 11485571, 11959398, 12110673 and 1 more]; AK3 [PMID 11485571, 11959398, 12110673, 15528193]; AK4 [PMID 12110673]; AK5 [PMID 10215863, 12110673]; AK7 [PMID 12110673]; AK8 [PMID 12110673]; DNM1 [PMID 12110673]; DNM1L [PMID 12110673]; DNM2 [PMID 12110673]; DNM3 [PMID 12110673]; GUK1 [PMID 8663313, 12110673]; LHPP [PMID 12110673]; LSG1 [PMID 12110673]; MTG1 [PMID 12110673]; NADK [PMID 11594753, 12110673]; NAXD [PMID 12110673, 21994945]; NME1 [PMID 9924799, 12110673]; NME2 [PMID 9924799, 12110673]; NME2P1 [PMID 12110673]; NME3 [PMID 12110673]; NME4 [PMID 9098850, 9099850, 11959398, 12110673, 15528193]; NME5 [PMID 12110673]; NME6 [PMID 12110673]; NME7 [PMID 12110673].
ATP5MC3 catalyses a step that follows the step catalysed by NOCT [PMID 12110673, 31147539]; NTPCR [PMID 12110673, 17291528]; PPA1 [PMID 12110673]; PPA2 [PMID 12110673]; PRUNE1 [PMID 12110673].
ATP5MC3 catalyses a step that precedes the step catalysed by ADCY1 [PMID 12110673]; ADCY10 [PMID 12110673]; ADCY2 [PMID 12110673]; ADCY3 [PMID 12110673]; ADCY4 [PMID 12110673]; ADCY5 [PMID 12110673]; ADCY6 [PMID 12110673]; ADCY7 [PMID 12110673]; ADCY8 [PMID 12110673]; ADCY9 [PMID 12110673]; CGAS [PMID 12110673, 30007416]; ENTPD1 [PMID 8529670, 8955160, 12110673]; ENTPD3 [PMID 12110673]; ENTPD8 [PMID 12110673]; NADK [PMID 11594753, 12110673]; NME1 [PMID 9924799, 12110673]; NME2 [PMID 9924799, 12110673]; NME2P1 [PMID 12110673]; NME3 [PMID 12110673]; NME4 [PMID 9098850, 9099850, 11959398, 12110673, 15528193]; NME5 [PMID 12110673]; NME6 [PMID 12110673]; NME7 [PMID 12110673]; OAS1 [PMID 3753689, 12110673]; OAS2 [PMID 3350819, 12110673].
ATP5MC3 catalyses a step that precedes the step catalysed by OAS3 [PMID 3350819, 9880533, 12110673].